A compound

Properties:
  Sequence: Gly Ser Ser Phe Leu Ser Pro Glu His Gln Arg Val Gln Gln Arg Lys Glu Ser Lys Lys Pro Pro Ala Lys Leu Gln Pro Arg
  Type: Peptide
  Organism: Homo sapiens

Classification:
  Compounds with biological roles > Hormones and transmitters > Peptide hormones > this compound
  Bioactive peptides > Neuropeptides > Feeding-related peptide

Name of this compound: Ghrelin
KEGG compound C16025

Comment:
  3 Ser is modified by n-octanoyl.

Cross-references:
  PubChem: 47205336
  NIKKAJI: J1.551.972J
